nomilin
Mus musculus, Comparative Toxicogenomics Database, MeSH C059405

Interactions in context:
- nomilin inhibits the reaction [EPHX2 protein results in increased metabolism of stilbene oxide analog] (PMID 2043152)
